Text mining of the figure suggests these Mus musculus genes: Ryr2, di, Jsr, Rab7, Bin1, 106821731

Caption: Anterograde CaV1.2 channel delivery pathways. Bottom: A depiction of the ‘Biosynthetic Delivery Pathway’ that commences when CaVα1c are translated directly into the rER membrane. These pore-forming subunits have several ER retention motifs and just one identified ER export motif. Binding of the CaVβ subunit to the CaVα1c while in the ER membrane is thought to lessen the influence of the retention signals and favor channel export, whereby the channels subsequently exit the ER in vesicles to the Golgi complex. Absence of the CaVβ subunit may render the channels more vulnerable to ubiquitination on the ER membrane, precipitating proteosomal degradation. Note this vulnerability has been reported in neuronal CaV1.2 and has not yet been confirmed in the cardiac channels. Single or clustered channels exit the trans-Golgi network (TGN) and are carried along microtubules by motor proteins to BIN1-anchored delivery hubs on the t-tubule sarcolemma to assume positions in dyadic and caveolar regions. It is unclear exactly when and where in the anterograde trafficking pathway CaVα2δ joins the complex. Top: Stable sarcolemmal CaV1.2 channel expression is maintained in the face of ongoing channel internalization by the endosomal recycling pathway. Endocytosed channels enter the early endosome and are sorted, a subpopulation is sent to Rab7 positive late endosomes and may subsequently undergo lysosomal degradation. The remainder of the channels are recycled back to the membrane either through a fast, direct pathway from the early endosome along a Rab4-dependent fast recycling pathway, or through a slower Rab11-dependent recycling pathway from the recycling endosome. If some channels are degraded, it is possible that endosomal reservoirs of channels take their place and supplement this pathway to maintain stable membrane expression.
Paper: Mechanisms and Regulation of Cardiac CaV1.2 Trafficking. Maartje Westhoff, et al. Int J Mol Sci. 2021 Jun;22(11):5927. PMC8197997, F2
Pathway figure: Mechanisms and Regulation of Cardiac CaV1.2 Trafficking
